Curated chemical-gene interactions, Comparative Toxicogenomics Database (part 10 of 12)
Organism: Homo sapiens

- [INS protein co-treated with Dexamethasone co-treated with 1-Methyl-3-isobutylxanthine co-treated with Indomethacin co-treated with the compound] results in increased expression of TMEM179B mRNA (PMID 28628672)
- [INS protein co-treated with Dexamethasone co-treated with 1-Methyl-3-isobutylxanthine co-treated with Indomethacin co-treated with the compound] results in increased expression of TMEM242 mRNA (PMID 28628672)
- [INS protein co-treated with Dexamethasone co-treated with 1-Methyl-3-isobutylxanthine co-treated with Indomethacin co-treated with the compound] results in increased expression of TMEM258 mRNA (PMID 28628672)
- [INS protein co-treated with Dexamethasone co-treated with 1-Methyl-3-isobutylxanthine co-treated with Indomethacin co-treated with the compound] results in increased expression of TMEM30B mRNA (PMID 28628672)
- [INS protein co-treated with Dexamethasone co-treated with 1-Methyl-3-isobutylxanthine co-treated with Indomethacin co-treated with the compound] results in increased expression of TMEM41B mRNA (PMID 28628672)
- [INS protein co-treated with Dexamethasone co-treated with 1-Methyl-3-isobutylxanthine co-treated with Indomethacin co-treated with the compound] results in increased expression of TMEM97 mRNA (PMID 28628672)
- [INS protein co-treated with Dexamethasone co-treated with 1-Methyl-3-isobutylxanthine co-treated with Indomethacin co-treated with the compound] results in increased expression of TNFSF12 mRNA (PMID 28628672)
- [INS protein co-treated with Dexamethasone co-treated with 1-Methyl-3-isobutylxanthine co-treated with Indomethacin co-treated with the compound] results in increased expression of TP53BP2 mRNA (PMID 28628672)
- [INS protein co-treated with Dexamethasone co-treated with 1-Methyl-3-isobutylxanthine co-treated with Indomethacin co-treated with the compound] results in increased expression of TPP1 mRNA (PMID 28628672)
- [INS protein co-treated with Dexamethasone co-treated with 1-Methyl-3-isobutylxanthine co-treated with Indomethacin co-treated with the compound] results in increased expression of TRAPPC2 mRNA (PMID 28628672)
- [INS protein co-treated with Dexamethasone co-treated with 1-Methyl-3-isobutylxanthine co-treated with Indomethacin co-treated with the compound] results in increased expression of TRAPPC6A mRNA (PMID 28628672)
- [INS protein co-treated with Dexamethasone co-treated with 1-Methyl-3-isobutylxanthine co-treated with Indomethacin co-treated with the compound] results in increased expression of TRIM4 mRNA (PMID 28628672)
- [INS protein co-treated with Dexamethasone co-treated with 1-Methyl-3-isobutylxanthine co-treated with Indomethacin co-treated with the compound] results in increased expression of TRPV4 mRNA (PMID 28628672)
- [INS protein co-treated with Dexamethasone co-treated with 1-Methyl-3-isobutylxanthine co-treated with Indomethacin co-treated with the compound] results in increased expression of TSTD2 mRNA (PMID 28628672)
- [INS protein co-treated with Dexamethasone co-treated with 1-Methyl-3-isobutylxanthine co-treated with Indomethacin co-treated with the compound] results in increased expression of TTI1 mRNA (PMID 28628672)
- [INS protein co-treated with Dexamethasone co-treated with 1-Methyl-3-isobutylxanthine co-treated with Indomethacin co-treated with the compound] results in increased expression of TYW2 mRNA (PMID 28628672)
- [INS protein co-treated with Dexamethasone co-treated with 1-Methyl-3-isobutylxanthine co-treated with Indomethacin co-treated with the compound] results in increased expression of U2AF1L4 mRNA (PMID 28628672)
- [INS protein co-treated with Dexamethasone co-treated with 1-Methyl-3-isobutylxanthine co-treated with Indomethacin co-treated with the compound] results in increased expression of UBE2H mRNA (PMID 28628672)
- [INS protein co-treated with Dexamethasone co-treated with 1-Methyl-3-isobutylxanthine co-treated with Indomethacin co-treated with the compound] results in increased expression of UBE2T mRNA (PMID 28628672)
- [INS protein co-treated with Dexamethasone co-treated with 1-Methyl-3-isobutylxanthine co-treated with Indomethacin co-treated with the compound] results in increased expression of UBE2V1 mRNA (PMID 28628672)
- [INS protein co-treated with Dexamethasone co-treated with 1-Methyl-3-isobutylxanthine co-treated with Indomethacin co-treated with the compound] results in increased expression of UBE2W mRNA (PMID 28628672)
- [INS protein co-treated with Dexamethasone co-treated with 1-Methyl-3-isobutylxanthine co-treated with Indomethacin co-treated with the compound] results in increased expression of UGCG mRNA (PMID 28628672)
- [INS protein co-treated with Dexamethasone co-treated with 1-Methyl-3-isobutylxanthine co-treated with Indomethacin co-treated with the compound] results in increased expression of UNC50 mRNA (PMID 28628672)
- [INS protein co-treated with Dexamethasone co-treated with 1-Methyl-3-isobutylxanthine co-treated with Indomethacin co-treated with the compound] results in increased expression of USP53 mRNA (PMID 28628672)
- [INS protein co-treated with Dexamethasone co-treated with 1-Methyl-3-isobutylxanthine co-treated with Indomethacin co-treated with the compound] results in increased expression of USP7 mRNA (PMID 28628672)
- [INS protein co-treated with Dexamethasone co-treated with 1-Methyl-3-isobutylxanthine co-treated with Indomethacin co-treated with the compound] results in increased expression of UTP11 mRNA (PMID 28628672)
- [INS protein co-treated with Dexamethasone co-treated with 1-Methyl-3-isobutylxanthine co-treated with Indomethacin co-treated with the compound] results in increased expression of VCAM1 mRNA (PMID 28628672)
- [INS protein co-treated with Dexamethasone co-treated with 1-Methyl-3-isobutylxanthine co-treated with Indomethacin co-treated with the compound] results in increased expression of VGLL4 mRNA (PMID 28628672)
- [INS protein co-treated with Dexamethasone co-treated with 1-Methyl-3-isobutylxanthine co-treated with Indomethacin co-treated with the compound] results in increased expression of VMA12 mRNA (PMID 28628672)
- [INS protein co-treated with Dexamethasone co-treated with 1-Methyl-3-isobutylxanthine co-treated with Indomethacin co-treated with the compound] results in increased expression of VPS37A mRNA (PMID 28628672)
- [INS protein co-treated with Dexamethasone co-treated with 1-Methyl-3-isobutylxanthine co-treated with Indomethacin co-treated with the compound] results in increased expression of WDR54 mRNA (PMID 28628672)
- [INS protein co-treated with Dexamethasone co-treated with 1-Methyl-3-isobutylxanthine co-treated with Indomethacin co-treated with the compound] results in increased expression of WHAMM mRNA (PMID 28628672)
- [INS protein co-treated with Dexamethasone co-treated with 1-Methyl-3-isobutylxanthine co-treated with Indomethacin co-treated with the compound] results in increased expression of WSB2 mRNA (PMID 28628672)
- [INS protein co-treated with Dexamethasone co-treated with 1-Methyl-3-isobutylxanthine co-treated with Indomethacin co-treated with the compound] results in increased expression of XPA mRNA (PMID 28628672)
- [INS protein co-treated with Dexamethasone co-treated with 1-Methyl-3-isobutylxanthine co-treated with Indomethacin co-treated with the compound] results in increased expression of ZDHHC1 mRNA (PMID 28628672)
- [INS protein co-treated with Dexamethasone co-treated with 1-Methyl-3-isobutylxanthine co-treated with Indomethacin co-treated with the compound] results in increased expression of ZFAND2A mRNA (PMID 28628672)
- [INS protein co-treated with Dexamethasone co-treated with 1-Methyl-3-isobutylxanthine co-treated with Indomethacin co-treated with the compound] results in increased expression of ZFAND5 mRNA (PMID 28628672)
- [INS protein co-treated with Dexamethasone co-treated with 1-Methyl-3-isobutylxanthine co-treated with Indomethacin co-treated with the compound] results in increased expression of ZFP36L2 mRNA (PMID 28628672)
- [INS protein co-treated with Dexamethasone co-treated with 1-Methyl-3-isobutylxanthine co-treated with Indomethacin co-treated with the compound] results in increased expression of ZFYVE1 mRNA (PMID 28628672)
- [INS protein co-treated with Dexamethasone co-treated with 1-Methyl-3-isobutylxanthine co-treated with Indomethacin co-treated with the compound] results in increased expression of ZNF17 mRNA (PMID 28628672)
- [INS protein co-treated with Dexamethasone co-treated with 1-Methyl-3-isobutylxanthine co-treated with Indomethacin co-treated with the compound] results in increased expression of ZNF232 mRNA (PMID 28628672)
- [INS protein co-treated with Dexamethasone co-treated with 1-Methyl-3-isobutylxanthine co-treated with Indomethacin co-treated with the compound] results in increased expression of ZNF248 mRNA (PMID 28628672)
- [INS protein co-treated with Dexamethasone co-treated with 1-Methyl-3-isobutylxanthine co-treated with Indomethacin co-treated with the compound] results in increased expression of ZNF287 mRNA (PMID 28628672)
- [INS protein co-treated with Dexamethasone co-treated with 1-Methyl-3-isobutylxanthine co-treated with Indomethacin co-treated with the compound] results in increased expression of ZNF2 mRNA (PMID 28628672)
- [INS protein co-treated with Dexamethasone co-treated with 1-Methyl-3-isobutylxanthine co-treated with Indomethacin co-treated with the compound] results in increased expression of ZNF397 mRNA (PMID 28628672)
- [INS protein co-treated with Dexamethasone co-treated with 1-Methyl-3-isobutylxanthine co-treated with Indomethacin co-treated with the compound] results in increased expression of ZNF436-AS1 mRNA (PMID 28628672)
- [INS protein co-treated with Dexamethasone co-treated with 1-Methyl-3-isobutylxanthine co-treated with Indomethacin co-treated with the compound] results in increased expression of ZNF439 mRNA (PMID 28628672)
- [INS protein co-treated with Dexamethasone co-treated with 1-Methyl-3-isobutylxanthine co-treated with Indomethacin co-treated with the compound] results in increased expression of ZNF473 mRNA (PMID 28628672)
- [INS protein co-treated with Dexamethasone co-treated with 1-Methyl-3-isobutylxanthine co-treated with Indomethacin co-treated with the compound] results in increased expression of ZNF532 mRNA (PMID 28628672)
- [INS protein co-treated with Dexamethasone co-treated with 1-Methyl-3-isobutylxanthine co-treated with Indomethacin co-treated with the compound] results in increased expression of ZNF572 mRNA (PMID 28628672)
- [INS protein co-treated with Dexamethasone co-treated with 1-Methyl-3-isobutylxanthine co-treated with Indomethacin co-treated with the compound] results in increased expression of ZNF57 mRNA (PMID 28628672)
- [INS protein co-treated with Dexamethasone co-treated with 1-Methyl-3-isobutylxanthine co-treated with Indomethacin co-treated with the compound] results in increased expression of ZNF624 mRNA (PMID 28628672)
- [INS protein co-treated with Dexamethasone co-treated with 1-Methyl-3-isobutylxanthine co-treated with Indomethacin co-treated with the compound] results in increased expression of ZRANB3 mRNA (PMID 28628672)
- [INS protein co-treated with Dexamethasone co-treated with 1-Methyl-3-isobutylxanthine co-treated with Indomethacin co-treated with the compound] results in increased expression of ZSCAN9 mRNA (PMID 28628672)
- [INS protein co-treated with Dexamethasone co-treated with 1-Methyl-3-isobutylxanthine co-treated with Indomethacin co-treated with the compound] results in increased expression of ZUP1 mRNA (PMID 28628672)
- [INS protein co-treated with Dexamethasone co-treated with 1-Methyl-3-isobutylxanthine co-treated with Indomethacin co-treated with the compound] results in increased expression of ZWINT mRNA (PMID 28628672)
- [the compound co-treated with Fulvestrant] results in decreased methylation of IQANK1 gene (PMID 31601247)
- [the compound co-treated with Fulvestrant] results in increased methylation of ITFG2 gene (PMID 31601247)
- [the compound co-treated with Fulvestrant] results in decreased methylation of ITIH4 gene (PMID 31601247)
- [the compound co-treated with Fulvestrant] results in increased methylation of JAZF1 gene (PMID 31601247)
- [the compound co-treated with Fulvestrant] results in increased methylation of KCNAB2 gene (PMID 31601247)
- [the compound co-treated with Fulvestrant] results in decreased methylation of KCNH2 gene (PMID 31601247)
- [the compound co-treated with Fulvestrant] results in decreased methylation of KCNT1 gene (PMID 31601247)
- the compound promotes the reaction [KDM2A protein binds to TET2 promoter] (PMID 37315367)
- [KDM2A protein co-treated with the compound] results in decreased expression of and results in decreased activity of TET2 protein (PMID 37315367)
- [KDM2A protein co-treated with the compound] results in decreased expression of TET2 mRNA (PMID 37315367)
- [the compound co-treated with Fulvestrant] results in decreased methylation of KDM5C gene (PMID 31601247)
- [the compound co-treated with Fulvestrant] results in increased methylation of KIAA1328 gene (PMID 31601247)
- [the compound co-treated with Fulvestrant] results in increased methylation of KIF13B gene (PMID 31601247)
- [the compound co-treated with Fulvestrant] results in increased methylation of KIF25 gene (PMID 31601247)
- [the compound co-treated with Fulvestrant] results in decreased methylation of KIF27 gene (PMID 31601247)
- [bisphenol A co-treated with perfluorooctanoic acid co-treated with the compound co-treated with perfluorooctane sulfonic acid] results in increased expression of KLF4 mRNA (PMID 37834465)
- [the compound co-treated with perfluorooctane sulfonic acid] results in increased expression of KLF4 mRNA (PMID 37834465)
- [the compound co-treated with perfluorooctanoic acid] results in increased expression of KLF4 mRNA (PMID 37834465)
- [the compound co-treated with Fulvestrant] results in increased methylation of KLHDC7A gene (PMID 31601247)
- [the compound co-treated with Fulvestrant] results in increased methylation of KLHL13 gene (PMID 31601247)
- [the compound co-treated with Fulvestrant] results in increased methylation of KTN1-AS1 gene (PMID 31601247)
- [the compound co-treated with Fulvestrant] results in increased methylation of LARGE1 gene (PMID 31601247)
- [the compound co-treated with Fulvestrant] results in increased methylation of LDHB gene (PMID 31601247)
- [the compound co-treated with Fulvestrant] results in increased methylation of LINC00359 gene (PMID 31601247)
- [the compound co-treated with Fulvestrant] results in increased methylation of LINC00426 gene (PMID 31601247)
- [the compound co-treated with Fulvestrant] results in decreased methylation of LINC00446 gene (PMID 31601247)
- [the compound co-treated with Fulvestrant] results in decreased methylation of LINC00526 gene (PMID 31601247)
- [the compound co-treated with Fulvestrant] results in decreased methylation of LINC00670 gene (PMID 31601247)
- [the compound co-treated with Fulvestrant] results in decreased methylation of LINC01088 gene (PMID 31601247)
- [the compound co-treated with Fulvestrant] results in increased methylation of LINC01588 gene (PMID 31601247)
- [the compound co-treated with Fulvestrant] results in increased methylation of LINC01963 gene (PMID 31601247)
- [the compound co-treated with Fulvestrant] results in increased methylation of LINC02112 gene (PMID 31601247)
- [the compound co-treated with Fulvestrant] results in increased methylation of LINC02532 gene (PMID 31601247)
- [the compound co-treated with Fulvestrant] results in decreased methylation of LINC02774 gene (PMID 31601247)
- [the compound co-treated with Fulvestrant] results in increased methylation of LINC02909 gene (PMID 31601247)
- [the compound co-treated with Fulvestrant] results in decreased methylation of LINC-ROR gene (PMID 31601247)
- [the compound co-treated with Fulvestrant] results in increased methylation of LIPA gene (PMID 31601247)
- [the compound co-treated with Fulvestrant] results in increased methylation of LMO7 gene (PMID 31601247)
- [the compound co-treated with Fulvestrant] results in decreased methylation of LOXL1 gene (PMID 31601247)
- [bisphenol A co-treated with bisphenol F co-treated with the compound] results in increased expression of LPL mRNA (PMID 35736896)
- [bisphenol A co-treated with bisphenol F co-treated with the compound] results in increased expression of LPL protein (PMID 35736896)
- [the compound co-treated with Fulvestrant] results in decreased methylation of LRCH2 gene (PMID 31601247)
- [the compound co-treated with Fulvestrant] results in increased methylation of LRRC8E gene (PMID 31601247)
- [the compound co-treated with Fulvestrant] results in increased methylation of LST1 gene (PMID 31601247)
- [the compound co-treated with Fulvestrant] results in decreased methylation of LYSMD3 gene (PMID 31601247)
- [the compound co-treated with Fulvestrant] results in increased methylation of MACF1 gene (PMID 31601247)
- [the compound co-treated with Fulvestrant] results in increased methylation of MACROD2 gene (PMID 31601247)
- [the compound co-treated with Fulvestrant] results in decreased methylation of MAOA gene (PMID 31601247)
- [the compound co-treated with Fulvestrant] results in increased methylation of MAP2K4 gene (PMID 31601247)
- [the compound co-treated with Fulvestrant] results in increased methylation of MAP7D1 gene (PMID 31601247)
- U 0126 inhibits the reaction [the compound results in increased phosphorylation of MAPK1 protein] (PMID 34270681, 38301581)
- U 0126 inhibits the reaction [the compound results in increased phosphorylation of MAPK3 protein] (PMID 34270681, 38301581)
- [the compound co-treated with Fulvestrant] results in decreased methylation of MAPKAPK3 gene (PMID 31601247)
- [the compound co-treated with Fulvestrant] results in increased methylation of MARK3 gene (PMID 31601247)
- [the compound co-treated with Fulvestrant] results in decreased methylation of MAST2 gene (PMID 31601247)
- [the compound co-treated with Fulvestrant] results in decreased methylation of MAST4 gene (PMID 31601247)
- [the compound co-treated with Fulvestrant] results in decreased methylation of MBD3 gene (PMID 31601247)
- [the compound co-treated with Fulvestrant] results in increased methylation of MFAP5 gene (PMID 31601247)
- [the compound co-treated with Fulvestrant] results in increased methylation of MGARP gene (PMID 31601247)
- [the compound co-treated with Fulvestrant] results in increased methylation of MIP gene (PMID 31601247)
- [the compound co-treated with Fulvestrant] results in increased methylation of MIR210 gene (PMID 31601247)
- [the compound co-treated with Fulvestrant] results in decreased methylation of MIR3202-2 gene (PMID 31601247)
- [the compound co-treated with Fulvestrant] results in decreased methylation of MIR4251 gene (PMID 31601247)
- [the compound co-treated with Fulvestrant] results in decreased methylation of MIR4268 gene (PMID 31601247)
- [the compound co-treated with Fulvestrant] results in decreased methylation of MIR5191 gene (PMID 31601247)
- [the compound co-treated with Fulvestrant] results in increased methylation of MIR548F1 gene (PMID 31601247)
- [the compound co-treated with Fulvestrant] results in increased methylation of MIR548H4 gene (PMID 31601247)
- [the compound co-treated with Fulvestrant] results in decreased methylation of MIR5696 gene (PMID 31601247)
- [the compound co-treated with Fulvestrant] results in decreased methylation of MIR802 gene (PMID 31601247)
- [the compound co-treated with Fulvestrant] results in decreased methylation of MLH1 gene (PMID 31601247)
- [the compound co-treated with Fulvestrant] results in increased methylation of MLIP gene (PMID 31601247)
- [the compound co-treated with Fulvestrant] results in increased methylation of MLLT1 gene (PMID 31601247)
- TGFB1 protein affects the reaction [the compound results in increased expression of MMP2 protein] (PMID 30292839)
- [the compound co-treated with Fulvestrant] results in increased methylation of MOB2 gene (PMID 31601247)
- [the compound co-treated with Fulvestrant] results in increased methylation of MPRIP gene (PMID 31601247)
- [the compound co-treated with Fulvestrant] results in increased methylation of MRPL50 gene (PMID 31601247)
- [the compound co-treated with Fulvestrant] results in decreased methylation of MSC-AS1 gene (PMID 31601247)
- [the compound co-treated with Fulvestrant] results in decreased methylation of MTNR1B gene (PMID 31601247)
- [the compound co-treated with Fulvestrant] results in increased methylation of MYO1E gene (PMID 31601247)
- [the compound co-treated with Fulvestrant] results in decreased methylation of N4BP2 gene (PMID 31601247)
- [bisphenol A co-treated with perfluorooctanoic acid co-treated with the compound co-treated with perfluorooctane sulfonic acid] results in decreased expression of NANOG mRNA (PMID 37834465)
- [the compound co-treated with perfluorooctane sulfonic acid] results in decreased expression of NANOG mRNA (PMID 37834465)
- [the compound co-treated with Fulvestrant] results in decreased methylation of NANOS2 gene (PMID 31601247)
- the compound promotes the reaction [NCOA2 protein binds to THRB protein] (PMID 29146198)
- [the compound co-treated with Fulvestrant] results in decreased methylation of NDC1 gene (PMID 31601247)
- [the compound co-treated with Fulvestrant] results in increased methylation of NDUFV3 gene (PMID 31601247)
- [the compound co-treated with Fulvestrant] results in decreased methylation of NEUROD4 gene (PMID 31601247)
- [the compound co-treated with Fulvestrant] results in decreased methylation of NF1 gene (PMID 31601247)
- the compound promotes the reaction [Dexamethasone results in increased expression of NFKBIA mRNA] (PMID 28916285)
- [the compound co-treated with Fulvestrant] results in increased methylation of NHSL1 gene (PMID 31601247)
- [the compound co-treated with Fulvestrant] results in increased methylation of NINL gene (PMID 31601247)
- [the compound co-treated with Fulvestrant] results in increased methylation of NLGN1 gene (PMID 31601247)
- [the compound co-treated with Fulvestrant] results in decreased methylation of NOS2 gene (PMID 31601247)
- the compound results in increased phosphorylation of and results in increased activity of NOS3 protein (PMID 38369087)
- [the compound co-treated with Fulvestrant] results in decreased methylation of NOTCH1 gene (PMID 31601247)
- [the compound co-treated with Fulvestrant] results in decreased methylation of NPAP1 gene (PMID 31601247)
- [the compound co-treated with Fulvestrant] results in increased methylation of NPC2 gene (PMID 31601247)
- Fulvestrant inhibits the reaction [the compound results in increased expression of NPPC mRNA] (PMID 34831106)
- PPARG protein affects the reaction [the compound results in increased expression of NR1H3 mRNA] (PMID 31778932)
- the compound binds to and results in decreased activity of NR1I2 protein (PMID 20869355)
- the compound binds to and results in increased activity of NR1I2 protein (PMID 33049310)
- [the compound co-treated with Fulvestrant] results in decreased methylation of NR1I2 gene (PMID 31601247)
- the compound inhibits the reaction [Dexamethasone binds to NR3C1 protein] (PMID 28078411)
- [the compound co-treated with Fulvestrant] results in decreased methylation of NR5A2 gene (PMID 31601247)
- [the compound co-treated with Fulvestrant] results in decreased methylation of NRXN1 gene (PMID 31601247)
- [the compound co-treated with Fulvestrant] results in increased methylation of NRXN3 gene (PMID 31601247)
- [the compound co-treated with Fulvestrant] results in decreased methylation of NTPCR gene (PMID 31601247)
- 6,7-dihydroxyflavone inhibits the reaction [the compound results in decreased expression of NTRK2 protein] (PMID 33749030)
- [the compound co-treated with Fulvestrant] results in increased methylation of NTRK3 gene (PMID 31601247)
- [the compound co-treated with Fulvestrant] results in decreased methylation of NXN gene (PMID 31601247)
- [the compound co-treated with Fulvestrant] results in increased methylation of OBI1-AS1 gene (PMID 31601247)
- Fulvestrant inhibits the reaction [the compound results in increased expression of OLFM1 mRNA] (PMID 34831106)
- [the compound co-treated with Fulvestrant] results in increased methylation of OPCML gene (PMID 31601247)
- [the compound co-treated with Fulvestrant] results in decreased methylation of OR5W2 gene (PMID 31601247)
- [the compound co-treated with Fulvestrant] results in decreased methylation of OSCP1 gene (PMID 31601247)
- the compound results in increased expression of and results in increased activity of P2RX7 protein (PMID 33916708)
- [the compound co-treated with Fulvestrant] results in decreased methylation of P4HTM gene (PMID 31601247)
- [the compound co-treated with Fulvestrant] results in decreased methylation of PACSIN1 gene (PMID 31601247)
- [the compound co-treated with Fulvestrant] results in increased methylation of PALM2AKAP2 gene (PMID 31601247)
- [the compound co-treated with Fulvestrant] results in decreased methylation of PANTR1 gene (PMID 31601247)
- [the compound co-treated with Fulvestrant] results in decreased methylation of PBX1 gene (PMID 31601247)
- [the compound co-treated with Fulvestrant] results in increased methylation of PC gene (PMID 31601247)
- [the compound co-treated with Fulvestrant] results in decreased methylation of PCDHA1 gene (PMID 31601247)
- [the compound co-treated with Fulvestrant] results in increased methylation of PCSK9 gene (PMID 31601247)
- [the compound co-treated with Fulvestrant] results in increased methylation of PCYT2 gene (PMID 31601247)
- [the compound co-treated with Fulvestrant] results in increased methylation of PDCD1LG2 gene (PMID 31601247)
- [the compound co-treated with Fulvestrant] results in decreased methylation of PDGFA-DT gene (PMID 31601247)
- [the compound co-treated with Fulvestrant] results in decreased methylation of PGAM5 gene (PMID 31601247)
- [the compound co-treated with Fulvestrant] results in increased methylation of PGCKA1 gene (PMID 31601247)
- Fulvestrant inhibits the reaction [the compound results in increased expression of PGR mRNA] (PMID 29389661, 34831106)
- [the compound co-treated with Fulvestrant] results in increased methylation of PHACTR1 gene (PMID 31601247)
- [the compound co-treated with Fulvestrant] results in increased methylation of PHLDB1 gene (PMID 31601247)
- [the compound co-treated with Fulvestrant] results in decreased methylation of PIGG gene (PMID 31601247)
- [the compound co-treated with Fulvestrant] results in decreased methylation of PIKFYVE gene (PMID 31601247)
- [the compound co-treated with Fulvestrant] results in increased methylation of PIP5K1B gene (PMID 31601247)
- [the compound co-treated with Fulvestrant] results in increased methylation of PIRT gene (PMID 31601247)
- [the compound co-treated with Fulvestrant] results in increased methylation of PKHD1 gene (PMID 31601247)
- [the compound co-treated with Fulvestrant] results in increased methylation of PKNOX2 gene (PMID 31601247)
- [the compound co-treated with Fulvestrant] results in increased methylation of PLCB1 gene (PMID 31601247)
- [the compound co-treated with Fulvestrant] results in decreased methylation of PLCD3 gene (PMID 31601247)
- [the compound co-treated with Fulvestrant] results in increased methylation of PLEK2 gene (PMID 31601247)
- [the compound co-treated with Fulvestrant] results in increased methylation of PLEKHH2 gene (PMID 31601247)
- [the compound co-treated with Fulvestrant] results in increased methylation of PLEKHO1 gene (PMID 31601247)
- [the compound co-treated with Fulvestrant] results in increased methylation of POMC gene (PMID 31601247)
- [the compound co-treated with Fulvestrant] results in increased methylation of POSTN gene (PMID 31601247)
- [bisphenol A co-treated with perfluorooctanoic acid co-treated with the compound co-treated with perfluorooctane sulfonic acid] results in increased expression of POU5F1 mRNA (PMID 37834465)
- the compound binds to and results in increased activity of PPARD protein (PMID 34627044)
- [bisphenol A co-treated with bisphenol F co-treated with the compound] results in increased expression of PPARG mRNA (PMID 35736896)

Compound: bisphenol S (MeSH C543008)
